Prephenate biosynthesis: steps and enzymes across species

Class: Metabolic intermediate biosynthesis. Curated in 31 organisms.

Sub-pathway: prephenate from chorismate
Step 1 of 1:
- Bifunctional chorismate mutase/prephenate dehydratase (EC 5.4.99.5, 4.2.1.51), 12 proteins: chorismate = prephenate; prephenate + H(+) = 3-phenylpyruvate + CO2 + H2O
- Chorismate mutase (EC 5.4.99.5), 7 proteins: chorismate = prephenate
- T-protein (EC 5.4.99.5, 1.3.1.12), 4 proteins: chorismate = prephenate; prephenate + NAD(+) = 3-(4-hydroxyphenyl)pyruvate + CO2 + NADH
- Intracellular chorismate mutase (EC 5.4.99.5), 4 proteins: chorismate = prephenate
- Secreted chorismate mutase (EC 5.4.99.5), 4 proteins: chorismate = prephenate
- Monofunctional chorismate mutase (EC 5.4.99.5), 3 proteins: chorismate = prephenate
- Chorismate mutase 1, chloroplastic (EC 5.4.99.5), 3 proteins: chorismate = prephenate
- Chorismate mutase AroH (EC 5.4.99.5), 2 proteins: chorismate = prephenate
- Chorismate mutase 2 (EC 5.4.99.5), 2 proteins: chorismate = prephenate
- Protein AroA(G) (EC 2.5.1.54, 5.4.99.5), 1 protein: D-erythrose 4-phosphate + phosphoenolpyruvate + H2O = 7-phospho-2-dehydro-3-deoxy-D-arabino-heptonate + phosphate; chorismate = prephenate
- Chorismate mutase 3, chloroplastic (EC 5.4.99.5), 1 protein: chorismate = prephenate
- Chorismate mutase 2, cytosolic (EC 5.4.99.5), 1 protein: chorismate = prephenate
